L-leucine biosynthesis in Mycobacterium sp. (strain MCS)

Class: Amino-acid biosynthesis

Sub-pathway: L-leucine from 3-methyl-2-oxobutanoate
Step 2 of 4: 3-isopropylmalate dehydratase large subunit, gene leuC (Mmcs_1921), UniProt Q1BAQ4, EC 4.2.1.33
  (2R,3S)-3-isopropylmalate = (2S)-2-isopropylmalate [RHEA:32287]
  Cofactors: [4Fe-4S] cluster
  Function: Catalyzes the isomerization between 2-isopropylmalate and 3-isopropylmalate, via the formation of 2-isopropylmaleate.
  Evidence for the pathway: by sequence model
Step 2 of 4: 3-isopropylmalate dehydratase small subunit, gene leuD (Mmcs_1922), UniProt Q1BAQ3, EC 4.2.1.33
  (2R,3S)-3-isopropylmalate = (2S)-2-isopropylmalate [RHEA:32287]
  Function: Catalyzes the isomerization between 2-isopropylmalate and 3-isopropylmalate, via the formation of 2-isopropylmaleate.
  Evidence for the pathway: by sequence model
Step 3 of 4: 3-isopropylmalate dehydrogenase, gene leuB (Mmcs_1911), UniProt Q1BAR4, EC 1.1.1.85
  (2R,3S)-3-isopropylmalate + NAD(+) = 4-methyl-2-oxopentanoate + CO2 + NADH [RHEA:32271]
  Cofactors: Mg(2+), Mn(2+)
  Location: Cytoplasm
  Evidence for the pathway: by sequence model
